MNXR136644: trehalose-monomycolate-synthesis

Reaction: M_PPM_keto_mycolate__2_cyclopropanated_rings (MNXM12166) + alpha,alpha-trehalose 6-phosphate (MNXM448) = M_trehalose_keto_mycolate_phosphate_2_cyclopropanated_rings (MNXM12174) + M_Polyprenyl_mannose (MNXM3301)
Not balanced or not checked.
Compounds:
- M_PPM_keto_mycolate__2_cyclopropanated_rings (MNXM12166; seedM:cpd16251)
- alpha,alpha-trehalose 6-phosphate (MNXM448; chebi:58429), C12H21O14P, charge -2, SMILES O=P([O-])([O-])OC[C@H]1O[C@H](O[C@H]2O[C@H](CO)[C@@H](O)[C@H](O)[C@H]2O)[C@H](O)[C@@H](O)[C@@H]1O
- M_trehalose_keto_mycolate_phosphate_2_cyclopropanated_rings (MNXM12174; seedM:cpd16275)
- M_Polyprenyl_mannose (MNXM3301; seedM:cpd16246)

The same reaction in each source database:
- ModelSEED rxn11368 (trehalose-monomycolate-synthesis; TMMS5; trehalose_monomycolate_synthesis): Trehalose 6-phosphate + M_PPM_keto_mycolate__2_cyclopropanated_rings = M_Polyprenyl_mannose + M_trehalose_keto_mycolate_phosphate_2_cyclopropanated_rings
